Organism: Homo sapiens

Complexes listed under this subunit:
1. [this subunit], KDM8 [PDB; PDB:6f4q, PDB:6f4p]

Subunit: RPS6